Organism: Botryococcus braunii (Green alga)

Sub-pathway: (S)-lactate from pyruvate
Step 1 of 1: L-lactate dehydrogenase, UniProt P93052, EC 1.1.1.27
  (S)-lactate + NAD(+) = pyruvate + NADH + H(+) [RHEA:23444]

Pathway: pyruvate fermentation to lactate (fermentation) in Botryococcus braunii (Green alga).
